TNFA and TCR activation pathways
Genomics of the NF-κB signaling pathway: hypothesized role in ovarian cancer. Kristin L. White, et al. Cancer Causes Control. ;22(5):785-801. PMC3119514, F2

TNFα and TCR activation pathways. A TNFα binding to its receptors TNF-R1 and TNF-R2 triggers a coupling between TNF-R1/2 and TRADD via their death domains (DD). TRADD recruits TRAF2, RIPK1, RIPK2, and RIPK3, and TRAF5. Following TNF-R1 endocytosis, TRADD dissociates from the receptor complex and associates with FADD and caspase-8, initiating pro-apoptotic signaling pathways. After TRAF2 auto-poly-ubiquitination, RIPK1 is poly-ubiquitinated, which recruits TAB 1, TAB 2, TAB 3, TAK1, and TRAF6 to the complex. TAB 2 forms a bridge between TRAF6 and TAK1, allowing TAK1 to activate the IKK complex by phosphorylating IKKβ. B Activation of the TCR-CD3 complex induces phosphorylation of ITAMs on TCRζ and CD3. ZAP70 and LCK are recruited, LCK phosphorylates ZAP70, PLCγ1, and the scaffold protein SLP-76, and recruits PKCθ to the complex. PKCθ recruits CARMA1, CARD9, CARD10, CARD14, BCL-10, and MALT1, leading to activation of the IKK complex

Possible Homo sapiens genes, matched automatically to the figure's text: LCK, ZAP70, PLCG1, TRAF5, TRAF2, FADD, CARD9, CARD10, CARD14, BCL10, MALT1, TRAF6, TAB2, TAB1, TRADD
